# beta-lactamase class C ACC
KEGG ortholog K19214
Symbol: blaACC
EC: 3.5.2.6

## Pathways
  beta-Lactam resistance (map01501)

## Functional classification
  KEGG Orthology (KO) > Brite Hierarchies > Protein families: signaling and cellular processes > Antimicrobial resistance genes
  Enzymes > 3. Hydrolases > 3.5  Acting on carbon-nitrogen bonds, other than peptide bonds > 3.5.2  In cyclic amides > 3.5.2.6  beta-lactamase
  Antimicrobial resistance genes > Gene variants > beta-Lactamase genes > Class C [MT]
  Antimicrobial resistance: KEGG signatures [br01600.html] > Signature KOs for antimicrobial resistance

## Cross-references
  COG: COG1680
  GO: 0008800

## References
  Bauernfeind A et al. A novel type of AmpC beta-lactamase, ACC-1, produced by a Klebsiella pneumoniae strain causing nosocomial pneumonia. Antimicrob Agents Chemother 43:1924-31 (1999) doi:10.1128/AAC.43.8.1924
